Pathway figure: Pathway map for paramylon and wax ester metabolism in E.gracilis
Paper: De novo assembly and comparative transcriptome analysis of Euglena gracilis in response to anaerobic conditions. Yuta Yoshida, et al. BMC Genomics. 2016;17:182. PMC4778363, F3
Possible Homo sapiens genes, matched automatically to the figure's text: F2, ACY1, C2, GAPDH

Caption: Pathway map for paramylon and wax ester metabolism in E.gracilis. The enzymes involved in these pathways are provided. G6P, glucose 6-phosphate; F6P, fructose 6-phosphate; F1,6BP, fructose-1,6-bisphosphate; F2,6BP, fructose-2,6-bisphosphate; G3P, glyceraldehyde 3-phosphate; GAPDH, glyceraldehyde 3-phosphate dehydrogenase; 1,3BPG, 1,3-bisphosphoglycerate; PGK, phosphoglycerate kinase; PGM, phosphoglycerate mutase; ENO, enolase; PEP, phosphoenolpyruvate; PNO, pyruvate:NADP+ oxidoreductase. The best e-values for individual genes are indicated in the top right corner of boxes shown enzyme names
